Organism: Homo sapiens
Source: CollecTRI2
Regulator class: candidate transcription cofactor
Content: signed links from curated resources and from text mining of abstracts (ExTRI2); counts in brackets are statements of an increase or a decrease

Activated targets (80):
- ACAN (aggrecan): ExTRI2; PMID 31205857
- AKT1 (AKT serine/threonine kinase 1): ExTRI2 (4 up, 0 down); PMID 33946181, 28789428, 29901196, 22511931, 30017965
- AKT2 (AKT serine/threonine kinase 2): ExTRI2; PMID 22511931
- AQP1 (aquaporin 1 (Colton blood group)): ExTRI2 (2 up, 0 down); PMID 35044495
- AXL (AXL receptor tyrosine kinase): ExTRI2; PMID 28878389
- BATF (basic leucine zipper ATF-like transcription factor): ExTRI2; PMID 26018735
- BAX (BCL2 associated X, apoptosis regulator): ExTRI2 (3 up, 0 down); PMID 23968592, 11850720, 12101414
- BDNF (brain derived neurotrophic factor): ExTRI2; PMID 35036927
- CCND1 (cyclin D1): ExTRI2; PMID 16843438, 21492065
- CDKN2B (cyclin dependent kinase inhibitor 2B): ExTRI2 (2 up, 0 down); PMID 21940960, 23825548
- CDX2 (caudal type homeobox 2): ExTRI2; PMID 18845559
- COL2A1 (collagen type II alpha 1 chain): ExTRI2; PMID 31205857
- CXCL10 (C-X-C motif chemokine ligand 10): ExTRI2; PMID 35107856
- CYP4F3 (cytochrome P450 family 4 subfamily F member 3): ExTRI2; PMID 33060611
- DDIT4 (DNA damage inducible transcript 4): ExTRI2; PMID 28332630
- DICER1 (dicer 1, ribonuclease III): ExTRI2; PMID 32163919
- DLG4 (discs large MAGUK scaffold protein 4): ExTRI2; PMID 29093634
- DNMT1 (DNA methyltransferase 1): ExTRI2; PMID 32882013
- EGFR (epidermal growth factor receptor): ExTRI2 (4 up, 0 down); PMID 21193962
- EREG (epiregulin): ExTRI2; PMID 12702554
- FASLG (Fas ligand): ExTRI2; PMID 24401839
- FGF2 (fibroblast growth factor 2): ExTRI2 (2 up, 0 down); PMID 20628269
- FGFR1 (fibroblast growth factor receptor 1): ExTRI2; PMID 35031544
- FOS (Fos proto-oncogene, AP-1 transcription factor subunit): ExTRI2 (3 up, 0 down); PMID 23946780, 33836600
- G6PD (glucose-6-phosphate dehydrogenase): ExTRI2 (3 up, 0 down); PMID 33864084, 37600229
- GAL (galanin and GMAP prepropeptide): ExTRI2; PMID 35726855
- GAPDH (glyceraldehyde-3-phosphate dehydrogenase): ExTRI2; PMID 35679032
- GAS6 (growth arrest specific 6): ExTRI2; PMID 28878389
- GCLC (glutamate-cysteine ligase catalytic subunit): ExTRI2; PMID 38014170
- GLI1 (GLI family zinc finger 1): ExTRI2 (2 up, 0 down); PMID 34601664, 35400306
- HK2 (hexokinase 2): ExTRI2; PMID 29462198
- HPSE (heparanase): ExTRI2; PMID 26689987
- IL4 (interleukin 4): ExTRI2; PMID 26885830
- IL6 (interleukin 6): ExTRI2 (2 up, 1 down); PMID 31278797, 24420154, 26143636, 26518879
- IL9 (interleukin 9): ExTRI2; PMID 12576506
- ITGB3 (integrin subunit beta 3): ExTRI2; PMID 21303533
- JUN (Jun proto-oncogene, AP-1 transcription factor subunit): ExTRI2 (2 up, 0 down); PMID 23946780
- KLB (klotho beta): ExTRI2; PMID 36462538
- LGALS3BP (galectin 3 binding protein): ExTRI2; PMID 17131321, 18594176
- MEF2C (myocyte enhancer factor 2C): ExTRI2; PMID 22884695
- MET (MET proto-oncogene, receptor tyrosine kinase): ExTRI2; PMID 35024489
- MIR26A1 (microRNA 26a-1): ExTRI2 (2 up, 0 down); PMID 21610700
- MIR500A (microRNA 500a): ExTRI2 (2 up, 0 down); PMID 33713376
- MMP2 (matrix metallopeptidase 2): ExTRI2 (4 up, 0 down); PMID 21088250, 12574821
- MTOR (mechanistic target of rapamycin kinase): ExTRI2; PMID 33946181, 32772829
- MYC (MYC proto-oncogene, bHLH transcription factor): ExTRI2 (4 up, 0 down); PMID 37345011, 16494045, 32550556, 34493366, 17156515
- NAMPT (nicotinamide phosphoribosyltransferase): ExTRI2; PMID 35679032
- NEUROD1 (neuronal differentiation 1): ExTRI2; PMID 29093634
- NEUROG2 (neurogenin 2): ExTRI2; PMID 29093634
- NME1 (NME/NM23 nucleoside diphosphate kinase 1): ExTRI2; PMID 28920323
- NOTCH1 (notch receptor 1): ExTRI2; PMID 36299510
- NOTCH2 (notch receptor 2): ExTRI2 (3 up, 0 down); PMID 26018735
- OSM (oncostatin M): ExTRI2; PMID 12948403
- PINX1 (PIN2 (TERF1) interacting telomerase inhibitor 1): ExTRI2 (2 up, 0 down); PMID 26194824
- PLAU (plasminogen activator, urokinase): ExTRI2; PMID 31317567, 12574821
- POLI (DNA polymerase iota): ExTRI2; PMID 25118183
- PTK2B (protein tyrosine kinase 2 beta): ExTRI2; PMID 29901196
- PTTG1 (PTTG1 regulator of sister chromatid separation, securin): ExTRI2 (2 up, 0 down); PMID 24816985
- RAB9A (RAB9A, member RAS oncogene family): ExTRI2; PMID 12576506
- SERPINE1 (serpin family E member 1): ExTRI2 (2 up, 0 down); PMID 21303533, 12574821
- SLC17A7 (solute carrier family 17 member 7): ExTRI2; PMID 29093634
- SLC2A1 (solute carrier family 2 member 1): ExTRI2; PMID 33864084
- SLC5A5 (solute carrier family 5 member 5): ExTRI2 (4 up, 0 down); PMID 18810799, 24647588, 29298843, 15256462, 20819544
- SLC7A11 (solute carrier family 7 member 11): ExTRI2; PMID 34716298, 28281877
- SMARCA4 (SWI/SNF related BAF chromatin remodeling complex subunit ATPase 4): ExTRI2; PMID 36815038
- SYP (synaptophysin): ExTRI2; PMID 29093634
- TEP1 (telomerase associated protein 1): ExTRI2; PMID 16098204
- TERC (telomerase RNA component): ExTRI2; PMID 38198024
- TERF1 (telomeric repeat binding factor 1): ExTRI2; PMID 18397896
- TGFB1 (transforming growth factor beta 1): ExTRI2; PMID 26518879
- TJP1 (tight junction protein 1): ExTRI2; PMID 20564349
- TMSB10 (thymosin beta 10): ExTRI2; PMID 22623951
- TNFSF10 (TNF superfamily member 10): ExTRI2 (4 up, 0 down); PMID 17565833, 17663353, 15486557, 18485417, 15849810, 19676053, 12097263
- TPP1 (tripeptidyl peptidase 1): ExTRI2; PMID 36356143
- TPPP3 (tubulin polymerization promoting protein family member 3): ExTRI2; PMID 35274784
- UCP1 (uncoupling protein 1): ExTRI2; PMID 28957413
- VEGFA (vascular endothelial growth factor A): ExTRI2 (4 up, 0 down); PMID 26067630, 27325744, 19559675, 23065534
- VIM (vimentin): ExTRI2; PMID 36533634, 22511931, 22310292
- WNT11 (Wnt family member 11): ExTRI2 (2 up, 0 down); PMID 34493366, 32550556
- ZEB2 (zinc finger E-box binding homeobox 2): ExTRI2; PMID 21303533

Repressed targets (38):
- ENO2 (enolase 2): ExTRI2; PMID 31156178
- GABPB1 (GA binding protein transcription factor subunit beta 1): ExTRI2 (0 up, 2 down); PMID 29422527, 33836600
- AIFM1 (apoptosis inducing factor mitochondria associated 1): ExTRI2; PMID 27974126
- FASN (fatty acid synthase): ExTRI2 (1 up, 2 down); PMID 28833137
- ATM (ATM serine/threonine kinase): ExTRI2; PMID 28833137, 22310292
- IL1A (interleukin 1 alpha): ExTRI2; PMID 26518879
- CCL2 (C-C motif chemokine ligand 2): ExTRI2 (1 up, 1 down); PMID 30970512, 26518879, 21885626
- PLEKHS1 (pleckstrin homology domain containing S1): ExTRI2; PMID 32752127
- CD274 (CD274 molecule): ExTRI2; PMID 35661964
- APP (amyloid beta precursor protein): ExTRI2; PMID 35036927
- CDKN1A (cyclin dependent kinase inhibitor 1A): ExTRI2 (0 up, 2 down); PMID 32736525, 38107570
- CDKN2A (cyclin dependent kinase inhibitor 2A): ExTRI2 (0 up, 3 down); PMID 34253690, 38107570
- PTGS2 (prostaglandin-endoperoxide synthase 2): ExTRI2; PMID 23681187
- CXCL8 (C-X-C motif chemokine ligand 8): ExTRI2; PMID 26518879, 21885626
- BCL2 (BCL2 apoptosis regulator): ExTRI2 (2 up, 2 down); PMID 23968592, 29926741, 16412276, 35053139, 11776132
- COL1A1 (collagen type I alpha 1 chain): ExTRI2; PMID 31205857
- ISG15 (ISG15 ubiquitin like modifier): ExTRI2; PMID 20157543
- NTF3 (neurotrophin 3): ExTRI2 (1 up, 1 down); PMID 21940960
- MMP9 (matrix metallopeptidase 9): ExTRI2; PMID 20139322
- CASP3 (caspase 3): ExTRI2 (1 up, 2 down); PMID 15890093, 18652315, 28789428, 29926741, 22446191, 17156515
- PITX1 (paired like homeodomain 1): ExTRI2 (0 up, 2 down); PMID 21300782
- IL10 (interleukin 10): ExTRI2; PMID 26518879
- NANOG (Nanog homeobox): ExTRI2; PMID 23561444
- ICAM1 (intercellular adhesion molecule 1): ExTRI2, GOA; PMID 21885626
- CEBPB (CCAAT enhancer binding protein beta): ExTRI2; PMID 37717172
- GFAP (glial fibrillary acidic protein): ExTRI2; PMID 23793903
- RELA (RELA proto-oncogene, NF-kB subunit): ExTRI2; PMID 26398300
- NFE2L2 (NFE2 like bZIP transcription factor 2): ExTRI2 (1 up, 1 down); PMID 27148686
- TNF (tumor necrosis factor): ExTRI2; PMID 26518879
- CXCR4 (C-X-C motif chemokine receptor 4): ExTRI2; PMID 18836306
- ARG1 (arginase 1): ExTRI2; PMID 36533634
- CSH2 (chorionic somatomammotropin hormone 2): ExTRI2; PMID 26850465
- CD44 (CD44 molecule (IN blood group)): ExTRI2; PMID 32950105
- ACTA2 (actin alpha 2, smooth muscle): ExTRI2 (0 up, 2 down); PMID 34253690
- EZH2 (enhancer of zeste 2 polycomb repressive complex 2 subunit): ExTRI2 (1 up, 2 down); PMID 28833137
- SDC1 (syndecan 1): ExTRI2; PMID 35098380
- CDKN1C (cyclin dependent kinase inhibitor 1C): ExTRI2; PMID 10537284
- TP53 (tumor protein p53): ExTRI2 (0 up, 4 down); PMID 16739381, 33660365, 20628269, 28789428, 28281877, 19909010, 35563554

Targets with no sign in the literature, given a positive sign by the database's default rules (37):
- ACTB (actin beta): ExTRI2; PMID 19811869
- AURKA (aurora kinase A): ExTRI2; PMID 29556353
- BAMBI (BMP and activin membrane bound inhibitor): ExTRI2; PMID 33780363
- BCKDHA (branched chain keto acid dehydrogenase E1 subunit alpha): ExTRI2; PMID 19551515, 18566230, 17085667
- BCKDHB (branched chain keto acid dehydrogenase E1 subunit beta): ExTRI2; PMID 18344493
- CASP7 (caspase 7): ExTRI2; PMID 28789428
- CASP8 (caspase 8): ExTRI2; PMID 12067435
- CCT5 (chaperonin containing TCP1 subunit 5): ExTRI2; PMID 33946181
- CD80 (CD80 molecule): ExTRI2; PMID 21722518
- CLDN4 (claudin 4): ExTRI2; PMID 22800288
- CLPTM1L (CLPTM1 like): ExTRI2; PMID 25383969
- CTSD (cathepsin D): ExTRI2; PMID 26519755
- DNMT3B (DNA methyltransferase 3 beta): ExTRI2; PMID 30017965
- EGR1 (early growth response 1): ExTRI2; PMID 26519755
- GLUL (glutamate-ammonia ligase): ExTRI2; PMID 36533634
- HMOX1 (heme oxygenase 1): ExTRI2; PMID 34789002
- IDH1 (isocitrate dehydrogenase (NADP(+)) 1): ExTRI2; PMID 29650441
- IFNB1 (interferon beta 1): ExTRI2; PMID 34067686
- IL32 (interleukin 32): ExTRI2; PMID 21108065
- IVNS1ABP (influenza virus NS1A binding protein): ExTRI2; PMID 19265030
- MAD2L1 (mitotic arrest deficient 2 like 1): ExTRI2; PMID 20032382
- MALAT1 (metastasis associated lung adenocarcinoma transcript 1): ExTRI2; PMID 34210246
- MGMT (O-6-methylguanine-DNA methyltransferase): ExTRI2; PMID 29650441
- NAF1 (nuclear assembly factor 1 ribonucleoprotein): ExTRI2; PMID 30936423
- NES (nestin): ExTRI2; PMID 36533634
- NOS3 (nitric oxide synthase 3): ExTRI2; PMID 11679409
- PABPC1 (poly(A) binding protein cytoplasmic 1): ExTRI2; PMID 28281877
- PCNA (proliferating cell nuclear antigen): ExTRI2; PMID 18652315
- POU5F1 (POU class 5 homeobox 1): ExTRI2; PMID 23561444
- RPS6KB1 (ribosomal protein S6 kinase B1): ExTRI2; PMID 33946181
- RTEL1 (regulator of telomere elongation helicase 1): ExTRI2; PMID 30523160
- SMAD7 (SMAD family member 7): ExTRI2; PMID 33780363
- TNFRSF10B (TNF receptor superfamily member 10b): ExTRI2; PMID 33836600
- TOMM20 (translocase of outer mitochondrial membrane 20): ExTRI2; PMID 34559580
- TPM1 (tropomyosin 1): ExTRI2; PMID 22310292
- TUBA1B (tubulin alpha 1b): ExTRI2; PMID 33946181
- YWHAQ (tyrosine 3-monooxygenase/tryptophan 5-monooxygenase activation protein theta): ExTRI2; PMID 33946181

Regulator: TERT (telomerase reverse transcriptase)
